Ortholog: CCAAT/enhancer binding protein (C/EBP), alpha
KEGG ortholog K09055
Symbol: CEBPA

Pathways
  Non-alcoholic fatty liver disease (map04932)
  Pathways in cancer (map05200)
  Transcriptional misregulation in cancer (map05202)
  Acute myeloid leukemia (map05221)

Diseases
  Acute myeloid leukemia (H00003)
  Myelodysplastic/myeloproliferative neoplasms (H02410)
  Atypical chronic myeloid leukemia (H02412)

Functional classification
  KEGG Orthology (KO) > Brite Hierarchies > Protein families: genetic information processing > Transcription factors
  Transcription factors > Eukaryotic type > Basic leucine zipper (bZIP) > C/EBP-like factors

Genes in model organisms
  Homo sapiens (human): CEBPA
  Mus musculus (house mouse): Cebpa
  Rattus norvegicus (rat): Cebpa
  Danio rerio (zebrafish): cebpa

References
  Reckzeh K and Cammenga J. Molecular mechanisms underlying deregulation of C/EBPalpha in acute myeloid leukemia. Int J Hematol 91:557-68 (2010) doi:10.1007/s12185-010-0573-1
  Antonson P and Xanthopoulos KG. Molecular cloning, sequence, and expression patterns of the human gene encoding CCAAT/enhancer binding protein alpha (C/EBP alpha). Biochem Biophys Res Commun 215:106-13 (1995) PMID:7575576
